alpha-D-glucose 6-phosphate(2-) (Homo sapiens): relations recorded in HumanCyc
Pathway Commons derived these pairs by rule from the database's reactions. Any PMIDs belong to those reactions, and may not test the pair.

alpha-D-glucose 6-phosphate(2-) is used to produce beta-D-glucose 6-phosphate(2-).